inositol 1-methyltransferase
Rhea reaction RHEA:17565

Enzyme classification: EC 2.1.1.40, inositol 1-methyltransferase
Equation: myo-inositol + S-adenosyl-L-methionine = 1D-1-O-methyl-myo-inositol + S-adenosyl-L-homocysteine + H(+)
Participants:
- myo-inositol: CHEBI:17268; formula C6H12O6, charge 0; SMILES O[C@H]1[C@H](O)[C@@H](O)[C@H](O)[C@@H](O)[C@H]1O
- S-adenosyl-L-methionine [S-adenosyl-L-methionine zwitterion]: CHEBI:59789; formula C15H23N6O5S, charge 1; SMILES C[S+](CC[C@H]([NH3+])C(=O)[O-])C[C@H]1O[C@@H](n2cnc3c(N)ncnc32)[C@H](O)[C@@H]1O
- 1D-1-O-methyl-myo-inositol: CHEBI:18427; formula C7H14O6, charge 0; SMILES CO[C@@H]1[C@H](O)[C@H](O)[C@@H](O)[C@H](O)[C@H]1O
- S-adenosyl-L-homocysteine [S-adenosyl-L-homocysteine zwitterion]: CHEBI:57856; formula C14H20N6O5S, charge 0; SMILES Nc1ncnc2c1ncn2[C@@H]1O[C@H](CSCC[C@H]([NH3+])C(=O)[O-])[C@@H](O)[C@H]1O
- H(+) [hydron]: CHEBI:15378; formula H, charge 1; SMILES [H+]
Reaction SMILES (left to right): O[C@H]1[C@H](O)[C@@H](O)[C@H](O)[C@@H](O)[C@H]1O.C[S+](CC[C@H]([NH3+])C(=O)[O-])C[C@H]1O[C@@H](N2C=NC3=C2N=CN=C3N)[C@H](O)[C@@H]1O>>CO[C@@H]1[C@H](O)[C@H](O)[C@@H](O)[C@H](O)[C@H]1O.NC1=NC=NC2=C1N=CN2[C@@H]1O[C@H](CSCC[C@H]([NH3+])C(=O)[O-])[C@@H](O)[C@H]1O.[H+]
Status: approved, chemically balanced.
Gene Ontology function: GO:0030741 inositol 1-methyltransferase activity
Cross-references: MetaCyc MYO-INOSITOL-3-O-METHYLTRANSFERASE-RXN; KEGG R01188

Literature: PMID:5362620
